Complex: MN-hexamer complex
Species: Homo sapiens
Database: CORUM
Description: STAT3 associates with the MN–hexamer and enhances the MN–hexamer–directed transcription.
Synonyms: Motor neuron-hexamer complex
Functions: spinal cord motor neuron differentiation; positive regulation of transcription by RNA polymerase II
Cell line: HEK293T cells
Purification: anti tag coimmunoprecipitation
Reference: PMID 23798382

Subunits (3):
- STAT3 (signal transducer and activator of transcription 3): Signal transducer and activator of transcription 3
- LHX3 (LIM homeobox 3): LIM/homeobox protein Lhx3
- ISL1 (ISL LIM homeobox 1): Insulin gene enhancer protein ISL-1
